A drug

## Properties
- Formula: C20H25NO
- Exact mass: 295.1936
- Mol weight: 295.42

## Efficacy
- Analgesic (narcotic), Antitussive

This drug is Normethadone (INN).
KEGG drug D07384

## Classification
- Anatomical Therapeutic Chemical (ATC) classification > R RESPIRATORY SYSTEM > R05 COUGH AND COLD PREPARATIONS > R05D COUGH SUPPRESSANTS, EXCL. COMBINATIONS WITH EXPECTORANTS > R05DA Opium alkaloids and derivatives > R05DA06 Normethadone
- Narcotics and psychotropics in Japan [br08308.html] > Narcotics by Control Act Article 2 Table 1 (76 substances)

## Comment
- Opium alkaloid derivative
- ATC code: R05DA06

## Cross-references
- CAS: 467-85-6
- PubChem: 51091720
- LigandBox: D07384
- NIKKAJI: J5.915C
